Organogold Compounds
Homo sapiens, Comparative Toxicogenomics Database, MeSH D050607

Organogold Compounds results in decreased activity of protein:
- TXNRD1, TXNRD2 (PMID 21172426)
- PARP1 (PMID 21370912)

Interactions in context:
- Organogold Compounds inhibits the reaction [Zinc binds to PARP1 protein] (PMID 21370912)
- Organogold Compounds promotes the reaction [Gold binds to PARP1 protein] (PMID 21370912)
